Reaction: UDP + quercetin 3,7-di-O-beta-D-glucoside = UDP-alpha-D-glucose + quercetin 3-O-beta-D-glucoside
Mass and charge balanced.
Compounds:
- UDP (MNXM1102128; chebi:58223), C9H11N2O12P2, charge -3, SMILES O=C1C=CN([C@@H]2O[C@H](COP(=O)([O-])OP(=O)([O-])[O-])[C@@H](O)[C@H]2O)C(=O)N1
- quercetin 3,7-di-O-beta-D-glucoside (MNXM732514; chebi:131497), C27H30O17, charge 0, SMILES O=C1C(O[C@@H]2O[C@H](CO)[C@@H](O)[C@H](O)[C@H]2O)=C(C2=CC(O)=C(O)C=C2)OC2=CC(O[C@@H]3O[C@H](CO)[C@@H](O)[C@H](O)[C@H]3O)=CC(O)=C12
- UDP-alpha-D-glucose (MNXM1364019; chebi:58885), C15H22N2O17P2, charge -2, SMILES O=C1C=CN([C@@H]2O[C@H](COP(=O)([O-])OP(=O)([O-])O[C@H]3O[C@H](CO)[C@@H](O)[C@H](O)[C@H]3O)[C@@H](O)[C@H]2O)C(=O)N1
- quercetin 3-O-beta-D-glucoside (MNXM731494; chebi:144437), C21H19O12, charge -1, SMILES O=C1C(O[C@@H]2O[C@H](CO)[C@@H](O)[C@H](O)[C@H]2O)=C(C2=CC(O)=C(O)C=C2)OC2=C1C(O)=CC([O-])=C2

The same reaction in each source database:
- MetaCyc: UDP-alpha-D-glucose + quercetin-3-O-beta-D-glucoside => quercetin 3,7-O-diglucoside + UDP
- ModelSEED: H+ + glucosyl 3-quercetin + UDP-GLUCOSE = UDP + quercetin 3,7-O-diglucoside
- ModelSEED: UDP-glucose + H+ + glucosyl 3-quercetin = UDP + quercetin 3,7-O-diglucoside

Names: RXN-8271.c; RXN-8271.c.metaexp.CPD-12575
EC numbers: 2.4.1; 2.4.1.-
Source identifiers: MetaCyc RXN-8271, ModelSEED rxn24739, ModelSEED rxn24740
MetaNetX MNXR144075
